Relations of Homo sapiens SOCS3 in PhosphoSitePlus, through Pathway Commons

SOCS3 has its phosphorylation controlled by JAK2 [PMID 12783885, 15173187, 16352613, 20736484]; LCK [PMID 10373548, 11331873, 12783885, 15173187, 16352613, 20736484].